Fatty acid biosynthesis in Prochlorococcus marinus (strain MIT 9313)

Class: Lipid metabolism

Member: Acyl carrier protein, gene acpP (PMT_1955), UniProt Q7V4J6
  Location: Cytoplasm
  Function: Carrier of the growing fatty acid chain in fatty acid biosynthesis.
  Evidence for the pathway: by sequence model
Member: Beta-ketoacyl-[acyl-carrier-protein] synthase III, gene fabH (PMT_1996), UniProt Q7V4F6, EC 2.3.1.180
  malonyl-[ACP] + acetyl-CoA + H(+) = 3-oxobutanoyl-[ACP] + CO2 + CoA [RHEA:12080]
  Location: Cytoplasm
  Evidence for the pathway: by sequence model
